# hypothetical protein from bacteriophage Pf1 (PA0727)

Organism: Pseudomonas aeruginosa PAO1
Location: Cytoplasmic